5-nitro-2-(3-phenylpropylamino)benzoic acid
Canis lupus familiaris, Comparative Toxicogenomics Database, MeSH C058176

5-nitro-2-(3-phenylpropylamino)benzoic acid results in decreased activity of protein:
- CFTR (PMID 15496164)

Effects on cell and tissue processes:
- [5-nitro-2-(3-phenylpropylamino)benzoic acid results in decreased regulation of vascular associated smooth muscle cell membrane depolarization] which results in decreased positive regulation of membrane depolarization, in Mesenteric Veins, Muscle, Smooth, Vascular (PMID 15958164)
- 5-nitro-2-(3-phenylpropylamino)benzoic acid results in decreased regulation of vascular associated smooth muscle cell membrane depolarization, in Mesenteric Veins, Muscle, Smooth, Vascular (PMID 15958164)
